EC 4.4.1.9: L-3-cyanoalanine synthase

Reaction catalysed:
- hydrogen cyanide + L-cysteine = 3-cyano-L-alanine + hydrogen sulfide + H(+)
Other names: beta-cyanoalanine synthase; beta-cyano-L-alanine synthase
Class: Lyases (EC 4.-.-.-) > Carbon-sulfur lyases (EC 4.4.-.-) > Carbon-sulfur lyases (EC 4.4.1.-)
Rhea reactions: hydrogen cyanide + L-cysteine = 3-cyano-L-alanine + hydrogen sulfide + H(+) (RHEA:17821)
Cofactors recorded on its proteins: pyridoxal 5'-phosphate (9)
Pathways recorded on its proteins:
- Amino-acid biosynthesis; L-cysteine biosynthesis; L-cysteine from L-serine (2)

Swiss-Prot proteins (9 in 5 organisms):
- Arabidopsis thaliana (Mouse-ear cress): CYSC1 (Q9S757), CYSD1 (Q9S6Z7), CYSD2 (Q9SXS7)
- Caenorhabditis elegans: cysl-2 (O45679)
- Malus domestica (Apple) (Pyrus malus): CAS1 (Q1KLZ2), CAS2 (Q1KLZ1)
- Solanum tuberosum (Potato): PCAS-1 (Q76MX2), PCAS-2 (Q9FS29)
- Spinacia oleracea (Spinach): CYSC (Q43153)
